Reaction: Betanidin (MNXM1371738) + 2 H(+) (MNXM1) = Dopaxanthin quinone (MNXM737503)
Mass and charge balanced.
Compounds:
- Betanidin (MNXM1371738; seedM:cpd05446), C18H14N2O8, charge -2, SMILES O=C([O-])C1=N[C@H](C(=O)[O-])CC(C/C=[N+]2/C3=CC(O)=C(O)C=C3C[C@H]2C(=O)[O-])=C1
- H(+) (MNXM1; mnx:PROTON), H, charge 1, SMILES [H+]
- Dopaxanthin quinone (MNXM737503; chebi:81318), C18H16N2O8, charge 0, SMILES O=C(O)C1=C/C(=C/C=N\[C@@H](CC2=CC(=O)C(=O)C=C2)C(=O)O)C[C@@H](C(=O)O)N1

The same reaction in each source database:
- ModelSEED: Dopaxanthin quinone = Betanidin

Names: R08829

Source identifiers: ModelSEED rxn15810
MetaNetX MNXR196221
